Terpenoid backbone biosynthesis; rn01110 Biosynthesis of secondary metabolites in Acinetobacter baumannii ATCC 19606 = CIP 70.34 = JCM 6841
Subsystem of Curated model of A. baumannii ATCC 19606 (BioModels MODEL2406250008), a genome-scale metabolic model of Acinetobacter baumannii ATCC 19606 = CIP 70.34 = JCM 6841. It holds 2 reactions and 2 genes.

1. (2E,6E)-farnesyl-diphosphate:isopentenyl-diphosphate cistransferase (adding 8 isopentenyl units), EC 2.5.1.31
   8 Isopentenyl diphosphate + trans,trans-Farnesyl diphosphate <=> 8 Diphosphate + di-trans,poly-cis-Undecaprenyl diphosphate  (cytoplasm)
   Genes: PROKKA_02650

2. (2E,6E)-farnesyl-diphosphate:isopentenyl-diphosphate farnesyltranstransferase (adding 5 isopentenyl units), EC 2.5.1.90
   5 Isopentenyl diphosphate + trans,trans-Farnesyl diphosphate <=> 5 Diphosphate + all-trans-Octaprenyl diphosphate  (cytoplasm)
   Genes: PROKKA_01860

Genes: PROKKA_02650, PROKKA_01860